Category: GPCR;Olf
Organism: Homo sapiens
Source: Surfaceome, subclasses

Members (400):
OR10A2, OR10A3, OR10A4, OR10A5, OR10A6, OR10A7, OR10AD1, OR10AG1, OR10C1, OR10G2, OR10G3, OR10G4, OR10G6, OR10G7, OR10G8, OR10G9, OR10H1, OR10H2, OR10H3, OR10H4, OR10H5, OR10J1, OR10J3, OR10J4, OR10J5, OR10K1, OR10K2, OR10P1, OR10Q1, OR10R2, OR10S1, OR10T2, OR10V1, OR10W1, OR10X1, OR10Z1, OR11A1, OR11G2, OR11H1, OR11H12, OR11H2, OR11H4, OR11H6, OR11H7, OR11L1, OR12D2, OR12D3, OR13A1, OR13C2, OR13C3
OR13C4, OR13C5, OR13C8, OR13C9, OR13D1, OR13F1, OR13G1, OR13H1, OR13J1, OR14A16, OR14A2, OR14C36, OR14I1, OR14J1, OR14K1, OR1A1, OR1A2, OR1B1, OR1C1, OR1D2, OR1D4, OR1D5, OR1E1, OR1E2, OR1E3, OR1F1, OR1F12P, OR1G1, OR1I1, OR1J1, OR1J2, OR1J4, OR1K1, OR1L1, OR1L3, OR1L4, OR1L6, OR1L8, OR1M1, OR1N1, OR1N2, OR1P1, OR1Q1, OR1S1, OR1S2, OR2A1, OR2A12, OR2A14, OR2A2, OR2A25
OR2A4, OR2A5, OR2A7, OR2AE1, OR2AG1, OR2AG2, OR2AJ1, OR2AK2, OR2AP1, OR2AT4, OR2B11, OR2B2, OR2B6, OR2C1, OR2C3, OR2D2, OR2D3, OR2F1, OR2F2, OR2G2, OR2G3, OR2G6, OR2H1, OR2H2, OR2J1, OR2J2, OR2J3, OR2K2, OR2L13, OR2L2, OR2L3, OR2L5, OR2L8, OR2M2, OR2M3, OR2M4, OR2M5, OR2M7, OR2S2, OR2T1, OR2T10, OR2T11, OR2T12, OR2T2, OR2T27, OR2T29, OR2T3, OR2T33, OR2T34, OR2T35
OR2T4, OR2T5, OR2T6, OR2T7, OR2T8, OR2V1, OR2V2, OR2W1, OR2W3, OR2Y1, OR2Z1, OR3A1, OR3A2, OR3A3, OR3A4P, OR4A15, OR4A16, OR4A47, OR4A5, OR4B1, OR4C11, OR4C12, OR4C13, OR4C15, OR4C16, OR4C3, OR4C45, OR4C46, OR4C5, OR4C6, OR4D1, OR4D10, OR4D11, OR4D2, OR4D5, OR4D6, OR4D9, OR4E1, OR4E2, OR4F15, OR4F17, OR4F21, OR4F3, OR4F4, OR4F5, OR4F6, OR4K1, OR4K13, OR4K14, OR4K15
OR4K17, OR4K2, OR4K3, OR4K5, OR4L1, OR4M1, OR4M2, OR4N2, OR4N4, OR4N5, OR4P4, OR4Q2, OR4Q3, OR4S1, OR4S2, OR4X1, OR4X2, OR51A2, OR51A4, OR51A7, OR51B2, OR51B4, OR51B5, OR51B6, OR51D1, OR51E1, OR51E2, OR51F1, OR51F2, OR51G1, OR51G2, OR51I1, OR51I2, OR51J1, OR51L1, OR51M1, OR51Q1, OR51S1, OR51T1, OR51V1, OR52A1, OR52A4P, OR52A5, OR52B2, OR52B4, OR52B6, OR52D1, OR52E1, OR52E2, OR52E4
OR52E5, OR52E6, OR52E8, OR52H1, OR52I1, OR52I2, OR52J3, OR52K1, OR52K2, OR52L1, OR52M1, OR52N1, OR52N2, OR52N4, OR52N5, OR52R1, OR52W1, OR52Z1P, OR56A1, OR56A3, OR56A4, OR56B1, OR56B4, OR5A1, OR5A2, OR5AC1, OR5AC2, OR5AK2, OR5AL1, OR5AN1, OR5AP2, OR5AR1, OR5AS1, OR5AU1, OR5B12, OR5B17, OR5B2, OR5B21, OR5B3, OR5C1, OR5D13, OR5D14, OR5D16, OR5D18, OR5F1, OR5G3, OR5H1, OR5H14, OR5H15, OR5H2
OR5H6, OR5I1, OR5J2, OR5K1, OR5K2, OR5K3, OR5K4, OR5L1, OR5L2, OR5M1, OR5M10, OR5M11, OR5M3, OR5M8, OR5M9, OR5P2, OR5P3, OR5T1, OR5T2, OR5T3, OR5V1, OR5W2, OR6A2, OR6B1, OR6B2, OR6B3, OR6C1, OR6C2, OR6C3, OR6C4, OR6C6, OR6C65, OR6C68, OR6C70, OR6C74, OR6C75, OR6C76, OR6F1, OR6J1, OR6K2, OR6K3, OR6K6, OR6M1, OR6N1, OR6N2, OR6P1, OR6Q1, OR6S1, OR6T1, OR6V1
OR6X1, OR6Y1, OR7A10, OR7A17, OR7A5, OR7C1, OR7C2, OR7D2, OR7D4, OR7E24, OR7G1, OR7G2, OR7G3, OR8A1, OR8B12, OR8B2, OR8B3, OR8B4, OR8B8, OR8D1, OR8D2, OR8D4, OR8G1, OR8G2P, OR8G3, OR8G5, OR8H1, OR8H2, OR8H3, OR8I2, OR8J1, OR8J2, OR8J3, OR8K1, OR8K3, OR8K5, OR8S1, OR8U1, OR8U3, OR8U8, OR8U9, OR9A2, OR9A4, OR9G1, OR9G4, OR9G9, OR9I1, OR9K2, OR9Q1, OR9Q2